CENPH (centromere protein H)
Signalling relations curated in SPIKE. Organism: Homo sapiens.

Interacts with: PMVK (Y2H) [PMID 17145710, 17353931]; NDC80 (Y2H) [PMID 17145710]